Organism: Homo sapiens

Steps in order:

Step 1: Arachidonate is converted to HXA3/B3 by ALOX12
Reaction: AA + O2 => HXA3/B3
Takes place in: cytosol
Catalysed by: ALOX12:Fe2+, hydroperoxy icosatetraenoate isomerase activity (EC 5.4.4.7)
Arachidonate 12-lipoxygenase, 12S-type (ALOX12) converts arachidonate to both hepoxilin A3 (HXA3) and B3 (HXB3). They both incorporate an epoxide across the C-11 and C-12 double bond, as well as an additional hydroxyl moiety with HXA3 having a C-8 hydroxyl, whereas the HXB3 hydroxyl occurs at C-10 (Sutherland et al. 2001, Nigam et al. 2004).
Where:
  AA = arachidonate
  HXA3/B3 = any of HXA3, HXB3
  HXA3 = hepoxilin A3(1-)
  HXB3 = hepoxilin B3(1-)
  ALOX12:Fe2+ = complex of ALOX12, Fe2+
PMID: 11115402, 15123652
Follows, from another pathway: SLC27A1 transports arachidonate across the ER membrane
Next: step 2

Step 2: HXA3/B3 is hydrolysed to TrXA3/B3 by HXEH
Reaction: H2O + HXA3/B3 => TrXA3/B3
Takes place in: cytosol
Catalysed by: HXEH, hepoxilin-epoxide hydrolase activity (EC 3.3.2.7)
The epoxy moiety of hepoxilin A3 (HXA3) and B3 (HXB3) is labile and can be hydrolysed either by a hepoxilin specific epoxide hydrolase (HXEH) or in acidic aqueous solution to form the corresponding diol metabolites trioxilin A3 (TrXA3) and B3 (TrXB3) (Anton et al. 1995, Anton et al. 1998, Pace-Asciak et al. 1983, Pace-Asciak & Lee 1989).
Where:
  TrXA3/B3 = any of TrXA3, TrXB3
  TrXA3 = (5Z,9E,12S,14Z)-8,11,12-trihydroxyicosa-5,9,14-trienoate
  TrXB3 = trioxilin B3(1-)
PMID: 2722835, 9540966, 6406490, 8829479
Leads on, in another pathway, to: CYP4F22 20-hydroxylates TrXA3

Genes (1): ALOX12

Pathway: Synthesis of Hepoxilins (HX) and Trioxilins (TrX)
Reactome R-HSA-2142696; GO: arachidonate metabolic process (GO:0019369)

Parent pathway: Arachidonate metabolism

Hepoxilins are biologically relevant signalling molecules produced by certain arachidonate 12-lipoxygenase (ALOX12s). Hepoxilin A3 (HXA3) and B3 (HXB3) have been identified, both of which incorporate an epoxide across the C-11 and C-12 double bond, as well as an additional hydroxyl moiety. HXA3 has a C-8 hydroxyl, whereas the HXB3 hydroxyl occurs at C-10. The epoxy moiety is labile and can be hydrolyzed either by a hepoxilin specific epoxide hydrolase (HXEH) or in acidic aqueous solution to form the corresponding diol metabolites trioxilin A3 (TrXA3) and B3 (TrXB3) (Buczynski et al. 2009, Vance & Vance 2008).
PMID: 19244215